Organism: Homo sapiens
Source: TCDB, family

Members (4):
PLSCR1, PLSCR2, PLSCR3, PLSCR4

Category: Ca2+-dependent Phospholipid Scramblase (Scramblase)